Complex: COPI vesicle coat complex
Organism: Drosophila melanogaster
Complex Portal accession: CPX-2820

Coats vesicles which bud from the Golgi membrane and subsequently transport proteins from the cis end of the Golgi complex back to the rough endoplasmic reticulum (ER), where they were originally synthesized (retrograde transport), and between Golgi compartments. The complex binds to di-lysine motifs and reversibly associates with Golgi non-clathrin-coated vesicles, which further mediate biosynthetic protein transport from the ER, via the Golgi to the trans Golgi network. Cargo containing the sorting motifs KKXX and KXKXX interact with COPI to form carriers.

Properties: The alpha, beta, delta and gamma subunits form the cargo adaptor and the beta', epsilon and zeta form the vesicle cage. The small Ras GTPase, Arf79F recruits the complex to Golgi membranes in its GTP-bound form.

Gene Ontology: retrograde vesicle-mediated transport, Golgi to endoplasmic reticulum (GO:0006890); COPI vesicle coat (GO:0030126)

Components:
1. beta'COP (Coatomer subunit beta', UniProt O62621)
2. betaCOP (Coatomer subunit beta, UniProt P45437)
3. Arf1 (ADP-ribosylation factor 1, UniProt P61209)
4. gammaCOP (Coatomer subunit gamma, UniProt Q8I0G5)
5. zetaCOP (UniProt Q9VV89)
6. alphaCOP (UniProt Q9W0B8)
7. deltaCOP (UniProt Q9W555)
8. epsilonCOP (UniProt Q9Y0Y5)

Evidence: biological system reconstruction evidence based on inference from background scientific knowledge used in manual assertion (ECO:0005547)
References: PMID 22553212, PMID 19067489